a (2E)-tetracos-2-enoyl-[acp domain within a fatty acid synthase] (cpd49020) in ModelSEED biochemistry

formula C38H70N3O9PR2S, charge 0; SMILES *[NH2+][C@@H](COP(=O)([O-])OCC(C)(C)[C@@H](O)C(=O)NCCC(=O)NCCSC(=O)/C=C/CCCCCCCCCCCCCCCCCCCCC)C(*)=O

Synonyms: a trans-tetracos-2-enoyl-[acp domain within a fatty acid synthase]

MetaCyc trans-delta2-lignoceroyl-TYPE-I-FAS-ACPs

Formed in:
- a (3R)-3-hydroxytetracosanoyl-[acp domain within a fatty acid synthase] <=> H2O + a (2E)-tetracos-2-enoyl-[acp domain within a fatty acid synthase] (rxn57696)
- NAD + a lignoceroyl-[acp domain within a fatty acid synthase] <=> NADH + H+ + a (2E)-tetracos-2-enoyl-[acp domain within a fatty acid synthase] (rxn57976)